Curated chemical-gene interactions, Comparative Toxicogenomics Database
Organism: Rattus norvegicus

The compound results in decreased expression of mRNA:
- Aif1, Akr1c19, Alb, Aldh3b1, Anapc13, Anapc15, Ap4s1, Apoc1, Arhgap1, Arl4a, Atf5, Atox1, Atp5me, Atp5mk, B3gat3, B4galt2, Bbln, Bcl7c, Bloc1s1, Bola1, Bola2, Bola3, C10h1orf35, Clmb, C19h1orf198, C8h11orf71, Camk2n2, Camta1, Cbr3, Cenpb, Chrac1, Churc1, Ciao2b, Cmc1, Cops9, Cox17, Ctxn1, Ctxn2, Cxcl14, Dbi, Dctn6, Dctpp1, Dcxr, Ddah2, Dnajc19, Dpf1, Dpm2, Dpm3, Drap1, Eif4ebp1, Eme2, Etfrf1, Fabp3, Fabp5, Fdx2, Fkbp11, Fmc1, Foxo4, Fxn, Fxyd1, Fxyd3, G0s2, Gigyf1, Gng13, Gng5, Gnl1, Grxcr1, Gsta3, Gtpbp6, H2aj, Hacd1, Heatr4, Hes5, Heyl, Hscb, Ift27, Il33, Isy1, Itgb3bp, Kif1c, Krt17, Lamtor4, Lsm3, Lsm5, Lsm7, Map1lc3a, Mapkapk3, Marchf9, Mdp1, Mea1, Mrpl42, Mrpl52, Mrpl53, Mt2, Mtrfr, Naa50, Ndufa11, Ndufa2, Ndufa3, Ndufa7, Nfic, Nkain4, Nme3, Nop10, Nphp1, Nt5dc2, Nudt16, Nudt3, Nupr2, Ost4, Pafah1b3, Pcbd2, Pdlim4, Pdzd4, Pet100, Pfdn1, Pfdn5, Phf5a, Pianp, Pierce1, Pofut2, Prxl2b, Psmb10, Psme1, Psmg4, Ptrhd1, Purb, Rab11fip2, Rad23a, Raver1, Rbis, Rbp1, Rex1bd, Rfc4, RGD1562890, Rpl22, Rpl36a, Rpp21, Rps27, Rps28, S100a1, S100a13, S100a3, S100a4, Sbsn, Sec61g, Selenoh, Serf2, Sh3bgr, Siva1, Slc25a23 (PMID 22967744)
- Slirp, Smim26, Uqcc5, Snrpd2, Snrpg, Sostdc1, Sox30, Spata24, Spats2l, Sstr4, St6galnac6, Svbp, Sys1, Syt12, Tet3, Thrsp, Timm10, Timm17b, Tmem134, Tmem256, Tmem258, Tmsb15b2, Tnni3, Tnrc6a, Trappc2l, Trmt6, Twnk, Ubl5, Uqcc2, Vamp8, Vbp1, Washc3, Wfdc2, Zfp91, Zmat5, Zfp575 (PMID 22967744)
- Atp5f1e, C3, Cd74, Clasp2, Cryab, Csnk1a1, Dnajb1, Dph3, Dusp6, Emc2, Evi2a, Fam91a1, Fcgr2a, Glul, Hba-a2, Hbb-b1, Kif2a, Klk6, Marchf6, Mid1ip1, Mt1a, Ndufa1, Nrp1, Optn, P4htm, Ppp1r14a, Rpl37, Rpl37a, RT1-Bb, RT1-Da, Slc24a3, Slc25a44, Snurf, Srpk2, TMEM167, Tpr, Trak2, Ykt6, Zfand5 (PMID 22166486)
- Crh, Trh (PMID 37944760)
- Hsd3b1 (PMID 19110042)
- Ptdss2 (PMID 17584516)
- Tgfb1 (PMID 32234516)

The compound results in increased expression of mRNA:
- Abcb1a, Abcb1b, Abcc9, Acer2, Acvr1, Acvrl1, Adgre5, Adgrf5, Adgrl4, Afap1, Afap1l1, Afap1l2, Ahnak, Akr1c8, Alcam, Angpt2, Ankrd12, Ankrd17, Ano6, Anpep, Apcdd1, Aqp4, Asap1, Atp13a5, Atp1b2, Bcl6b, C2cd5, Cacna1g, Cacng8, Calb2, Cald1, Cavin2, Cd93, Cdh5, Cgnl1, Cldn5, Cmpk2, Cntfr, Coa5, Cobll1, Col1a1, Col1a2, Col4a1, Col8a2, Colec12, Cp, Cxcl12, Cyyr1, Degs2, Dync1h1, Ecel1, Egflam, Emc9, Eml2, Eng, Enpep, Esam, Ets1, Exoc1, Fas, Fat4, Fgd5, Filip1l, Flt1, Fn1, Fndc1, Foxc1, G6pc3, Gata2, Gls, Gper1, Hnrnpm, Homer1, Hspa5, Htra3, Icam2, Ifit2, Il13ra1, Il2rg, Immt, Iqgap1, Itga1, Kcnc2, Kcnj8, Kdr, Lef1, Lmo7, Lox, Lsr, Lum, Man2a1, Mecom, Myh11, Nfatc4, Nid1, Nos3, Nrxn3, Ntng1, Ocln, Olfml2a, P2ry14, Papola, Pcdh18, Pclo, Pdgfrb, Phf20l1, Pigs, Plat, Pls3, Podxl, Prkcd, Prom1, Prss23, Ptov1, Ptpn3, Ptprd, Rfx7, Rgs5, Sema3g, Serping1, Sh3d19, Shox2, Slc10a4, Slc17a6, Slc22a8, Slc2a1, Slc38a5, Slc39a8, Slc40a1, Slc6a20a, Slc7a1, SLCO1A2, Slco1c1, Slk, Slx4, Sox17, Sox18, Sox7, Srgn, Stom, Stra6, Stt3b, Tagln, Tcf7l2, Tek, Tgm2, Tie1, Tm4sf1, Tmem204, Tnfrsf11b (PMID 22967744)
- Tnr, Tns1, Vtn, Vwf, Wnt5b, Xdh, Zzef1 (PMID 22967744)
- Aadat, C1qa, C3, Cd74, Cryab, Dnajb1, Dusp6, Evi2a, Fcgr2a, Gfap, Glul, Hba-a2, Hbb-b1, Kif2a, Klc1, Klk6, Lrpap1, Mt1a, Nat8f3, Nrp1, Pbx3, Ppp1r14a, Ralgps2, Rpl37, RT1-Bb, RT1-Da, Srpk2, TMEM167, Trak2, Ykt6 (PMID 22166486)
- Cbfb, Dnajc2, Skap2 (PMID 17584516)
- Cyp11a1 (PMID 15707876)
- Cyp2d4 (PMID 14703099)
- Cyp2e1 (PMID 12919724)
- Cyp3a2 (PMID 17209515)
- Il1b (PMID 32234516)

The compound affects the expression of mRNA:
- Adcy3, Ap1b1, Ap2b1, Ap2m1, Ap2s1, Aph1b, App, Atp5f1a, Atp5f1b, Atp5f1c, Atp5pf, Casp9, Cox15, Cox17, Cox4i1, Cox5a, Cox5b, Cox6a1, Cox6b1, Cox7a2, Cox7a2l, Cox7b, Cox8a, mt-Cytb, Gabarap, Gabrg2, Gad1, Glrx2, Gnai2, Gphn, Gpx4, Gria2, Gria3, Grm1, Grm7, Gucy1a1, Gucy1b1, Hras, Hsd17b10, Htra2, Itpr1, Kras, Maoa, Map2k1, Map2k2, Ncstn, Ndufa11, Ndufa12, Ndufa2, Ndufa3, Ndufa5, Ndufa6, Ndufa7, Ndufa8, Ndufab1, Ndufb11, Ndufb2, Ndufb3, Ndufb4, Ndufb5, Ndufb6, Ndufb7, Ndufb8, Ndufb9, Ndufs1, Ndufs3, Ndufs4, Ndufs5, Ndufs7, Ndufs8, Ndufv2, Ndufv3, Nos3, Nsf, Park7, Plcb1, Plcb4, Ppm1l, Ppp2ca, Ppp2r3a, Ppp2r5c, Ppp2r5e, Prdx5, Prdx6, Prkcb, Prkcz, Psen1, Psenen, Ptpa, Rnf111, Ryr3, Sdha, Sdhb, Sdhc, Sdhd, Slc32a1, Slc6a1, Txn2, Ubb, Ubc, Ubqln1, Uqcrc2, Uqcrfs1, Xdh, Ywhaz (PMID 21827849)
- Abca1, Abca2, ABCB1, Abcc1, Abcg2, Abcg5, Abcg8, Ahr, Akr7a3, Aldh1a1, ALDH1A4, Cyp11b1, Cyp26b1, Cyp2b2, Cyp2b21, Cyp2c11, Cyp2d4, Cyp4a3, Cyp4b1, Cyp51, Cyp7a1, Cyp8b1, Dhrs9, Gpx2, Gss, Gsta5, Gstm2, Gstm3, Gstp1, Nherf1, Nr1i3, Por, Slc10a2, Slc13a2, Slc13a3, Slc13a5, Slc14a2, Slc15a3, Slc16a4, Slc17a1, Slc1a2, Slc1a4, Slc20a1, Slc22a19, Slc22a5, Slc22a8, Slc23a1, Slc23a2, Slc25a21, Slc25a4, Slc28a2, Slc2a5, Slc34a3, Slc38a2, Slc3a1, Slc6a13, Slc6a3, Slc6a8, Slc6a9, Slc7a7, Slc7a8, Slco3a1 (PMID 18653662)
- Gabra1, Gabra2, Gabra4, Gabra5, Gabrb2, Gabrb3, Gabrd, Gabrg3 (PMID 17108153)
- Gja1 (PMID 22166486)

The compound results in increased expression of protein:
- Cyp1a1, Cyp2b1, Cyp2b2 (PMID 8135039)
- Crh, Pomc (PMID 15707876)
- Cyp2a1, Cyp4a1 (PMID 8620572)
- Grin2a, Grin2b (PMID 15695158)
- Adrb1 (PMID 29925288)
- Cyp1a2 (PMID 8996725)
- Cyp2e1 (PMID 12919724)
- Gdnf (PMID 10983624)
- Gfap (PMID 10987130)

The compound results in decreased expression of protein:
- Crh, Trh (PMID 37944760)
- Hsd3b1 (PMID 19110042)

The compound results in increased activity of protein:
- Cyp2e1 (PMID 12919724)
- Por (PMID 3080823)

The compound results in increased phosphorylation of protein:
- Rb1 (PMID 9118908)
- Tp53 (PMID 8076368)

The compound affects the expression of mRNA alternative form:
- Gabrg2 (PMID 17108153)

The compound affects the activity of protein:
- Nqo1 (PMID 21549141)

Interactions in context:
- the compound inhibits the reaction [Acetylcholine results in increased activity of [CHRNA3 protein binds to CHRNB2 protein]] (PMID 15885267)
- the compound inhibits the reaction [Acetylcholine results in increased activity of [CHRNA4 protein binds to CHRNB2 protein]] (PMID 15885267)
- the compound inhibits the reaction [Acetylcholine results in increased activity of CHRNA7 protein] (PMID 15885267)
- Acetone promotes the reaction [the compound results in increased expression of CYP1A1 protein] (PMID 8996725)
- CYP1A1 protein results in increased oxidation of the compound (PMID 1994898)
- Methylcholanthrene promotes the reaction [CYP1A1 protein results in increased oxidation of the compound] (PMID 1994898)
- Acetone promotes the reaction [the compound results in increased expression of CYP1A2 protein] (PMID 8996725)
- CYP1A2 protein results in increased oxidation of the compound (PMID 1994898)
- Methylcholanthrene promotes the reaction [CYP1A2 protein results in increased oxidation of the compound] (PMID 1994898)
- CYP2B1 protein results in increased oxidation of the compound (PMID 1994898)
- Phenobarbital promotes the reaction [CYP2B1 protein results in increased oxidation of the compound] (PMID 1994898)
- [Phenobarbital results in increased expression of CYP2B1 protein] which results in increased metabolism of the compound (PMID 9010585)
- CYP2B2 protein results in increased oxidation of the compound (PMID 1994898)
- Phenobarbital promotes the reaction [CYP2B2 protein results in increased oxidation of the compound] (PMID 1994898)
- CYP2C11 protein affects the metabolism of the compound (PMID 8620572)
- CYP2C11 protein affects the reaction [Benzene results in increased metabolism of the compound] (PMID 8620572)
- CYP2C11 protein affects the reaction [the compound results in increased metabolism of the compound] (PMID 8620572)
- CYP2C11 protein affects the reaction [Trichloroethylene results in increased metabolism of the compound] (PMID 8620572)
- CYP2C11 protein results in increased oxidation of the compound (PMID 1994898)
- Ethanol promotes the reaction [CYP2C11 protein results in increased oxidation of the compound] (PMID 1994898)
- Methylcholanthrene promotes the reaction [CYP2C11 protein results in increased oxidation of the compound] (PMID 1994898)
- Phenobarbital promotes the reaction [CYP2C11 protein results in increased oxidation of the compound] (PMID 1994898)
- CYP2C6 protein results in increased oxidation of the compound (PMID 1994898)
- the compound results in increased expression of and results in increased activity of CYP2D4 protein (PMID 14703099)
- Acetone promotes the reaction [the compound results in increased expression of CYP2E1 protein] (PMID 8996725)
- [Benzene results in increased expression of CYP2E1 protein] which results in increased metabolism of the compound (PMID 9010585)
- CYP2E1 protein affects the metabolism of the compound (PMID 8620572)
- CYP2E1 protein affects the reaction [Benzene results in increased metabolism of the compound] (PMID 8620572)
- CYP2E1 protein affects the reaction [the compound results in increased metabolism of the compound] (PMID 8620572)
- CYP2E1 protein affects the reaction [Trichloroethylene results in increased metabolism of the compound] (PMID 8620572)
- CYP2E1 protein results in increased metabolism of the compound (PMID 8461037)
- CYP2E1 protein results in increased oxidation of the compound (PMID 1994898)
- Ethanol promotes the reaction [CYP2E1 protein results in increased oxidation of the compound] (PMID 1994898)
- Methylcholanthrene promotes the reaction [CYP2E1 protein results in increased oxidation of the compound] (PMID 1994898)
- the compound promotes the reaction [CYP2E1 protein results in increased metabolism of Methylene Chloride] (PMID 8889796)
- 1-Butanol promotes the reaction [the compound results in increased expression of CYP3A2 mRNA] (PMID 17209515)
- Minocycline inhibits the reaction [the compound results in increased expression of IL1B mRNA] (PMID 32234516)
- Minocycline inhibits the reaction [the compound results in decreased expression of TGFB1 mRNA] (PMID 32234516)
- the compound results in increased phosphorylation of and results in increased activity of TP53 protein (PMID 9118908)

Effects on cell and tissue processes:
- Minocycline inhibits the reaction [the compound affects action potential], in Prefrontal Cortex, Pyramidal Cells (PMID 32234516)
- the compound affects action potential, in Prefrontal Cortex, Pyramidal Cells (PMID 32234516)
- the compound results in increased corticosterone secretion, in Serum (PMID 37944760)
- [the compound results in increased corticosterone secretion] which results in increased abundance of Corticosterone, in Serum (PMID 37944760)
- Minocycline inhibits the reaction [the compound results in increased glial cell activation], in Prefrontal Cortex, Neuroglia (PMID 32234516)
- the compound results in increased glial cell activation, in Prefrontal Cortex, Neuroglia (PMID 32234516)
- Minocycline inhibits the reaction [the compound results in decreased memory] (PMID 32234516)
- the compound results in decreased memory (PMID 32234516)
- Epinephrine promotes the reaction [the compound results in increased positive regulation of heart rate], in Heart (PMID 29925288)
- Lidocaine inhibits the reaction [Epinephrine promotes the reaction [the compound results in increased positive regulation of heart rate]], in Heart (PMID 29925288)
- Nifedipine inhibits the reaction [Epinephrine promotes the reaction [the compound results in increased positive regulation of heart rate]], in Heart (PMID 29925288)
- the compound results in increased positive regulation of heart rate, in Heart (PMID 29925288)
- the compound results in increased thyroid hormone metabolic process, in Serum (PMID 37944760)
- [the compound results in increased thyroid hormone metabolic process] which results in increased abundance of Triiodothyronine, in Serum (PMID 37944760)
- the compound results in decreased voltage-gated calcium channel activity, in Heart (PMID 29925288)
- the compound affects voltage-gated sodium channel activity, in Heart (PMID 29925288)

Compound: Toluene (MeSH D014050)
